Organism: Pseudomonas aeruginosa PAO1
Location: Cell inner membrane; Multi-pass membrane protein
General function: Involved in protein complex assembly
Specific function: Required for the export of heme to the periplasm for the biogenesis of c-type cytochromes

## Metabolites
Adenosine triphosphate; ADP; Heme; Hydrogen ion; Phosphate; Water

## Gene Ontology
Component: cell part; membrane
Function: cofactor transporter activity; heme transporter activity; transporter activity
Process: cellular component assembly; cellular component organization; cellular component organization or biogenesis; cellular protein complex assembly; cofactor transport; cytochrome complex assembly; establishment of localization; heme transport; macromolecular complex assembly; protein complex assembly; respiratory chain complex IV assembly; transport

Protein: Heme exporter protein C (ccmC, PA1477); also called Cytochrome c-type biogenesis protein CcmC